Reaction: UDP-D-glucose + Dolichyl phosphate <-> UDP + Dolichyl beta-D-glucosyl phosphate (SABIO-RK)